Trim24 (tripartite motif-containing 24)
Mus musculus, TRRUST v2

Content: regulatory links found by sentence-based text mining and checked by hand

Repressed targets (1):
- Stat1 (signal transducer and activator of transcription 1): PMID 21768647
